Pathway figure: Synthesis of sphingolipids in mammalian cells
Paper: Roles of Sphingolipid Metabolism in Pancreatic β Cell Dysfunction Induced by Lipotoxicity. Julien Véret, et al. J Clin Med. 2014 Jun;3(2):646-662. PMC4449690, F1

Caption: Synthesis of sphingolipids in mammalian cells. Two main pathways to produce sphingolipids exist in mammals. The de novo pathway of synthesis starts on the cytoplasmic face of the endoplasmic reticulum (ER). The first step of this pathway is the condensation of l-serine with palmitoyl-CoA to form a 3-ketosphinganine. This reaction is catalyzed by serine palmitoyl-transferase (SPT). 3-Ketosphinganine is then reduced to form dihydrosphingosine (DH-Sph) by 3-ketopshinganine reductase. DH-Sph is a substrate of ceramide synthases (CerS) which produce dihydro-ceramide. Dihydroceramides are transformed into ceramides by dihydroceramide desaturase. Ceramide can be transported to the Golgi apparatus to be transformed into more complex sphingolipids such as sphingomyelin and glucosyl-ceramides. A second synthesis pathway is the catabolic pathway that leads to the degradation of sphingomyelin (SM) into ceramides by sphingomyelinases. This process takes place in the lysosomal and plasma membranes.
